FAT3 (SGD:S000001670)
GO-CAM causal activity model. Organism: Saccharomyces cerevisiae S288C.

Annotated activities:
- FAT3 has no recorded molecular function [no data found: GO_REF:0000015]
- FAT3 acts in long-chain fatty acid transport [mutant phenotype: PMID 23349476]
Other statements:
- FAT3 (located in cell periphery) [high throughput direct assay: PMID 26928762]
- FAT3 (located in mitochondrion) [high throughput direct assay: PMID 14576278]